Oxidative phosphorylation in Rhodotorula toruloides
Subsystem of rhto, a genome-scale metabolic model of Rhodotorula toruloides. It holds 12 reactions and 23 genes.

reaction | equation | compartment | EC | gene rule | PMID
acetyl-CoA ACP transacylase | acetyl-CoA + ACP1 ⇌ acetyl-ACP + CoA | mitochondrion | - | RHTO_01048 | -
ATP synthase | ADP [mitochondrion] + 3 H+ [cytoplasm] + phosphate [mitochondrion] → ATP [mitochondrion] + 2 H+ [mitochondrion] + H2O [mitochondrion] | several | 3.6.3.14 | - | -
ATPase, cytosolic | ATP [cytoplasm] + H2O [cytoplasm] → ADP [cytoplasm] + H+ [extracellular] + phosphate [cytoplasm] | several | 3.6.1.5, 3.6.3.6 | RHTO_00390 | -
Heme O synthase | farnesyl diphosphate + ferroheme b + H2O → diphosphate + heme o | mitochondrion | 2.5.1.- | RHTO_04291 | -
inorganic diphosphatase | diphosphate + H2O → H+ + 2 phosphate | cytoplasm | 3.6.1.1 | RHTO_00177 | -
inorganic diphosphatase | diphosphate + H2O → H+ + 2 phosphate | mitochondrion | 3.6.1.1 | RHTO_00177 | -
succinate dehydrogenase (ubiquinone-6) | succinate + ubiquinone-6 ⇌ fumarate + ubiquinol-6 | mitochondrion | 1.3.5.1 | RHTO_00723 and RHTO_05714 and RHTO_00534 and RHTO_06068 | -
V-ATPase, Golgi | ATP [cytoplasm] + H+ [cytoplasm] + H2O [cytoplasm] → ADP [cytoplasm] + 2 H+ [Golgi] + phosphate [cytoplasm] | several | 3.1.-.-, 3.6.3.14 | - | -
V-ATPase, vacuole | ATP [cytoplasm] + H+ [cytoplasm] + H2O [cytoplasm] → ADP [cytoplasm] + 2 H+ [vacuole] + phosphate [cytoplasm] | several | 3.1.-.-, 3.6.3.14 | - | -
NADH dehydrogenase (complex I) | 5 H+ [mitochondrion] + NADH [mitochondrion] + ubiquinone-6 [mitochondrion] → 4 H+ [cytoplasm] + NAD [mitochondrion] + ubiquinol-6 [mitochondrion] | several | 1.6.5.3 | RHTO_00906 and RHTO_00668 and RHTO_07027 | -
ferrocytochrome-c:oxygen oxidoreductase | ferrocytochrome c [mitochondrion] + 1.266 H+ [mitochondrion] + 0.25 oxygen [mitochondrion] → ferricytochrome c [mitochondrion] + 0.633 H+ [cytoplasm] + 0.5 H2O [mitochondrion] | several | 1.9.3.1 | (COX1 and COX2 and COX3 and RHTO_00755 and RHTO_05208 and RHTO_04577 and RHTO_01605 and RHTO_03666 and RHTO_01854 and RHTO_06415 and RHTO_06298 and RHTO_04910) or (COX1 and COX2 and COX3 and RHTO_00755 and RHTO_05208 and RHTO_04577 and RHTO_01605 and RHTO_03666 and RHTO_06415 and RHTO_06298 and RHTO_04910 and RHTO_01854) or (COX1 and COX2 and COX3 and RHTO_00755 and RHTO_04577 and RHTO_01605 and RHTO_03666 and RHTO_01854 and RHTO_05208 and RHTO_06415 and RHTO_06298 and RHTO_04910) or (COX1 and COX2 and COX3 and RHTO_00755 and RHTO_04577 and RHTO_01605 and RHTO_03666 and RHTO_05208 and RHTO_06415 and RHTO_06298 and RHTO_04910 and RHTO_01854) | -
ubiquinol:ferricytochrome c reductase | 2 ferricytochrome c [mitochondrion] + 1.266 H+ [mitochondrion] + ubiquinol-6 [mitochondrion] → 2 ferrocytochrome c [mitochondrion] + 2.532 H+ [cytoplasm] + ubiquinone-6 [mitochondrion] | several | 1.10.2.2 | - | -